Sulforaphane and bladder cancer: a potential novel antitumor compound
Sulforaphane and bladder cancer: a potential novel antitumor compound. Mingshun Zuo, et al. Front Pharmacol. 2023;14:1254236. PMC10540234, F8

Effect of sulforaphane on MAPK and NF-κB (induced by sulforaphane are noted by using →, while the inhibition represented by ⊣ symbol). MAPK signal pathway is correlated with NF-κB. Sulforaphane can block the occurrence, development, invasion and migration of bladder cancer cells by inhibiting common upstream and downstream molecules, multiple receptors and ligands.

Candidate Homo sapiens genes, from OCR of the figure and alias matching: LTBR, RELB, CD40
